Organism: Bos taurus
Type: enzyme
General function: Replication, recombination and repair

Associated metabolites:
S-Adenosylmethionine; Zinc; 5-Methylcytosine

Protein: Cytosine-specific methyltransferase (gene Dnmt1, UniProt B1P383, BMDBP00408, locus 7q15)